Hypoxia-mediated metabolic reprogramming in cancer cells
Hypoxic microenvironment in cancer: role in metabolic reprogramming. Niti Sureka, et al. Front Oncol. 2026 Mar 31;16(NA). PMC13076347, F1

Hypoxia-mediated metabolic reprogramming in cancer cells.This schematic illustrates how hypoxic conditions within the tumor microenvironment stabilize hypoxia-inducible factors (HIF-1α and HIF-2α), which act as central transcriptional regulators orchestrating widespread metabolic adaptations that promote tumor survival, growth, and immune evasion. Under hypoxia, HIF-1α drives a shift toward aerobic glycolysis by upregulating glucose transporters (GLUT1/3) and key glycolytic enzymes (HK2, LDHA), while induction of pyruvate dehydrogenase kinase-1 (PDK1) inhibits pyruvate entry into the tricarboxylic acid (TCA) cycle, thereby suppressing mitochondrial oxidative phosphorylation (OXPHOS). Excess pyruvate is converted to lactate, which is exported via monocarboxylate transporter-4 (MCT4), contributing to extracellular acidification, metabolic symbiosis, and immunosuppression. In parallel, hypoxia enhances glutamine metabolism, particularly through HIF-2α-dependent pathways, supporting anaplerosis, reductive carboxylation, and lipid biosynthesis. Lipid metabolic reprogramming is characterized by increased fatty acid uptake, de novo lipogenesis, and lipid droplet accumulation, which provide energy reserves and protect against oxidative stress. Increased flux through the pentose phosphate pathway (PPP) generates NADPH and nucleotides, maintaining redox homeostasis and supporting biosynthetic demands. Hypoxia also modulates amino acid metabolism, notably serine–glycine–one-carbon pathways, to sustain nucleotide synthesis and redox balance. Additionally, HIF-regulated iron and heme metabolism ensures iron availability for essential cellular processes

Automatic matches of the figure's words to Homo sapiens gene names (unchecked): PDK1, HK2, LDHA, TFRC
